One subsystem of iEC1356_Bl21DE3, a genome-scale metabolic model of Escherichia coli BL21(DE3): 111 reactions and 80 genes.
The model file names no subsystems; reactions are grouped by the subsystem or pathway that their identifiers have in BiGG, VMH, KEGG or MetaCyc, so a group may be only a fragment of its pathway.

- 2 Aerobactin + FADH2 => 2 Aerobactin minus Fe3 + FAD + 2 Fe2+ + 2 H+ in the cytosol. Aerobactin reductase, no gene assigned.
- Aerobactin minus Fe3 [cytosol] + H+ [periplasm] => Aerobactin minus Fe3 [periplasm] + H+ [cytosol]. Aerobactin secretion (to periplasm), no gene assigned.
- Fe2+ [cytosol] + H+ [periplasm] => Fe2+ [periplasm] + H+ [cytosol]. Iron (Fe+2) transport out via proton antiport (periplasm), encoded by ECD_RS19920.
- Fe2+ [periplasm] => Fe2+ [cytosol]. Iron (+2) transport in via permease (no H+), encoded by ECD_RS15150.
- ATP [cytosol] + Fe2+ [periplasm] + H2O [cytosol] => ADP [cytosol] + Fe2+ [cytosol] + H+ [cytosol] + Phosphate [cytosol]. Iron (II) transport via ABC system (periplasm), encoded by ECD_RS17015.
- Fe2+ [periplasm] + H+ [periplasm] => Fe2+ [cytosol] + H+ [cytosol]. Iron (II) transport in via proton symport (periplasm), encoded by ECD_RS11935.
- 4 Fe2+ + 4 H+ + O2 => 4 Iron (Fe3+) + 2 H2O in the periplasm. Ferroxidase (EC 1.16.3.1), encoded by ECD_RS00640.
- ATP [cytosol] + Iron (Fe3+) [periplasm] + H2O [cytosol] => ADP [cytosol] + Iron (Fe3+) [cytosol] + H+ [cytosol] + Phosphate [cytosol]. Iron (III) transport via ABC system (periplasm to cytoplasm) (EC 3.6.3.30), no gene assigned.
- 2 Aerobactin + Reduced FMN => 2 Aerobactin minus Fe3 + 2 Fe2+ + FMN + 2 H+ in the cytosol. Aerobactin reductase, no gene assigned.
- 2 Aerobactin + Reduced riboflavin => 2 Aerobactin minus Fe3 + 2 Fe2+ + 2 H+ + Riboflavin in the cytosol. Aerobactin reductase, no gene assigned.
- Aerobactin minus Fe3 + Iron (Fe3+) => Aerobactin in the extracellular space. Aerobactin Fe-loading reaction (spontaneous), spontaneous (no gene).
- Silver [cytosol] + H+ [extracellular space] => Silver [extracellular space] + H+ [cytosol]. Silver transport out via proton antiport, encoded by ECD_RS02700 and ECD_RS02705 and ECD_RS02710 and ECD_RS02715.
- 2 Coprogen + FADH2 => 2 Coprogen unloaded (no Fe(III)) + FAD + 2 Fe2+ + 2 H+ in the cytosol. Coprogen(Fe(III)) reductase, no gene assigned.
- Coprogen unloaded (no Fe(III)) [cytosol] + H+ [periplasm] => Coprogen unloaded (no Fe(III)) [periplasm] + H+ [cytosol]. Coprogen unloaded secretion, no gene assigned.
- Coprogen unloaded (no Fe(III)) [periplasm] + H+ [periplasm] => Coprogen unloaded (no Fe(III)) [extracellular space] + H+ [cytosol]. Coprogen unloaded secretion (extracellular), no gene assigned.
- Coprogen unloaded (no Fe(III)) + Iron (Fe3+) => Coprogen in the extracellular space. Coprogen Fe-loading reaction (spontaneaous), spontaneous (no gene).
- 2 Coprogen + Reduced FMN => 2 Coprogen unloaded (no Fe(III)) + 2 Fe2+ + FMN + 2 H+ in the cytosol. Coprogen(Fe(III)) reductase, no gene assigned.
- 2 Coprogen + Reduced riboflavin => 2 Coprogen unloaded (no Fe(III)) + 2 Fe2+ + 2 H+ + Riboflavin in the cytosol. Coprogen(Fe(III)) reductase, no gene assigned.
- Calcium [cytosol] + H+ [periplasm] => Calcium [periplasm] + H+ [cytosol]. Calcium (Ca+2) transport out via proton antiport (periplasm), encoded by ECD_RS06370.
- Calcium [cytosol] + Sodium [periplasm] <=> Calcium [periplasm] + Sodium [cytosol]. Calcium / sodium antiporter (1:1), encoded by ECD_RS15940.
- 2 Chloride [periplasm] + H+ [cytosol] => 2 Chloride [cytosol] + H+ [periplasm]. Chloride transport out via proton antiport (2:1) (periplasm), encoded by ECD_RS00805 or ECD_RS08195.
- ATP [cytosol] + Fe(III)hydroxamate [periplasm] + H2O [cytosol] => ADP [cytosol] + Fe(III)hydroxamate [cytosol] + H+ [cytosol] + Phosphate [cytosol]. Ferric-dicitrate transport via ABC system (periplasm), encoded by ECD_RS00795 and ECD_RS00785 and ECD_RS00790.
- FADH2 + 2 Fe(III)hydroxamate => FAD + 2 Fe2+ + 2 Fe(III)hydoxamate, unloaded + 2 H+ in the cytosol. Fe(III)hydroxamate reductase, no gene assigned.
- Fe(III)hydoxamate, unloaded [cytosol] + H+ [periplasm] => Fe(III)hydoxamate, unloaded [periplasm] + H+ [cytosol]. Fe(III)hydroxamate unloaded secretion, no gene assigned.
- Fe(III)hydoxamate, unloaded [periplasm] + H+ [periplasm] => Fe(III)hydoxamate, unloaded [extracellular space] + H+ [cytosol]. Fe(III)hydroxamate unloaded secretion (extracellular), no gene assigned.
- Iron (Fe3+) + Fe(III)hydoxamate, unloaded => Fe(III)hydroxamate in the extracellular space. Fe(III) hydroxamate Fe-loading reaction (spontaneaous), spontaneous (no gene).
- 2 Fe(III)hydroxamate + Reduced FMN => 2 Fe2+ + 2 Fe(III)hydoxamate, unloaded + FMN + 2 H+ in the cytosol. Fe(III)hydroxamate reductase, no gene assigned.
- 2 Fe(III)hydroxamate + Reduced riboflavin => 2 Fe2+ + 2 Fe(III)hydoxamate, unloaded + 2 H+ + Riboflavin in the cytosol. Fe(III)hydroxamate reductase, no gene assigned.
- Reduced FMN + Isethionic acid + O2 => FMN + Glycolaldehyde + H2O + H+ + Sulfite in the cytosol. FMNH2-dependent monooxygenase (EC 1.14.14.5), encoded by ECD_RS04985.
- Reduced FMN + Methanesulfonate + O2 => Formaldehyde + FMN + H2O + H+ + Sulfite in the cytosol. FMNH2-dependent monooxygenase (methanesulfonate) (EC 1.14.14.34, 1.14.14.5), encoded by ECD_RS04985.
- Ethanesulfonate + Reduced FMN + O2 => Acetaldehyde + FMN + H2O + H+ + Sulfite in the cytosol. FMNH2-dependent monooxygenase (ethanesulfonate), encoded by ECD_RS04985.
- Butanesulfonate + Reduced FMN + O2 => Butanal + FMN + H2O + H+ + Sulfite in the cytosol. FMNH2-dependent monooxygenase (butanesulfonate) (EC 1.14.14.5), encoded by ECD_RS04985.
- Reduced FMN + O2 + Sulfoacetate => FMN + Glyoxylate + H2O + H+ + Sulfite in the cytosol. FMNH2-dependent monooxygenase (sulfoacetate), encoded by ECD_RS04985.
- ATP [cytosol] + Cu+ [cytosol] + H2O [cytosol] => ADP [cytosol] + Cu+ [periplasm] + H+ [cytosol] + Phosphate [cytosol]. Copper (Cu +1) ABC transporter (periplasm) (EC 3.6.3.54), encoded by copA [ECD_RS02275].
- 4 Cu+ + 4 H+ + O2 => 4 Copper + 2 H2O in the periplasm. Cuprous Oxidase (Cu+1) (EC 1.16.3), encoded by ECD_RS00640.
- Copper [periplasm] => Copper [cytosol]. Copper transport in via permease (no H+), encoded by ECD_RS15150.
- ATP [cytosol] + Copper [cytosol] + H2O [cytosol] => ADP [cytosol] + Copper [periplasm] + H+ [cytosol] + Phosphate [cytosol]. Copper (Cu+2) ABC transporter (periplasm) (EC 3.6.3.4), encoded by zntA [ECD_RS17315].
- ATP [cytosol] + Fe(III)dicitrate [periplasm] + H2O [cytosol] => ADP [cytosol] + 2 Citrate [cytosol] + Iron (Fe3+) [cytosol] + H+ [cytosol] + Phosphate [cytosol]. Iron transport from ferric-dicitrate via ABC system (periplasm), encoded by fecB [ECD_RS21895] and fecC [ECD_RS21890] and fecD [ECD_RS21885] and ECD_RS21880.
- ATP [cytosol] + Ferric 2,3-dihydroxybenzoylserine [periplasm] + H2O [cytosol] => ADP [cytosol] + Ferric 2,3-dihydroxybenzoylserine [cytosol] + H+ [cytosol] + Phosphate [cytosol]. Ferric 2,3-dihydroxybenzoylserine transport via ABC system (periplasm), encoded by ECD_RS02830 and ECD_RS02810 and ECD_RS02820 and ECD_RS02815.
- Ferric 2,3-dihydroxybenzoylserine => 2,3-dihydroxybenzoylserine + Iron (Fe3+) in the cytosol. Release of Fe(III) from ferric 2,3-dihydroxybenzoylserine, no gene assigned.
- Hydrogen cyanide + Thiosulfate => H+ + Sulfite + Thiocyanate in the periplasm. Cyanide sulfurtransferase (periplasmic) (EC 2.8.1.1), encoded by ECD_RS06875.
- ATP [cytosol] + Generic ferrioxamine-Fe-III [periplasm] + H2O [cytosol] => ADP [cytosol] + Generic ferrioxamine-Fe-III [cytosol] + H+ [cytosol] + Phosphate [cytosol]. Ferroxamine transport via ABC system (periplasm), encoded by ECD_RS00795 and ECD_RS00785 and ECD_RS00790.
- FADH2 + 2 Generic ferrioxamine-Fe-III => FAD + 2 Fe2+ + 2 Ferroxamine minus Fe(3) + 2 H+ in the cytosol. Ferroxamine reductase, encoded by ECD_RS22395.
- Ferroxamine minus Fe(3) [cytosol] + H+ [periplasm] => Ferroxamine minus Fe(3) [periplasm] + H+ [cytosol]. Ferroxamine (minus Fe3) secretion (to periplasm), no gene assigned.
- Ferroxamine minus Fe(3) [periplasm] + H+ [periplasm] => Ferroxamine minus Fe(3) [extracellular space] + H+ [cytosol]. Ferroxamine (minus Fe3) secretion (to extracellular), no gene assigned.
- Iron (Fe3+) + Ferroxamine minus Fe(3) => Generic ferrioxamine-Fe-III in the extracellular space. Ferroxamine Fe3-loading reaction (spontaneous), spontaneous (no gene).
- 2 Generic ferrioxamine-Fe-III + Reduced FMN => 2 Fe2+ + 2 Ferroxamine minus Fe(3) + FMN + 2 H+ in the cytosol. Ferroxamine reductase, encoded by ECD_RS22395.
- 2 Generic ferrioxamine-Fe-III + Reduced riboflavin => 2 Fe2+ + 2 Ferroxamine minus Fe(3) + 2 H+ + Riboflavin in the cytosol. Ferroxamine reductase, encoded by ECD_RS22395.
- ATP [cytosol] + Ferrichrome [periplasm] + H2O [cytosol] => ADP [cytosol] + Ferrichrome [cytosol] + H+ [cytosol] + Phosphate [cytosol]. Ferrichrome transport via ABC system (periplasm) (EC 3.6.3.34), encoded by ECD_RS00795 and ECD_RS00785 and ECD_RS00790.
- FADH2 + 2 Ferrichrome => FAD + 2 Fe2+ + 2 Ferrichrome minus Fe(III) + 2 H+ in the cytosol. Ferrichrome reductase, no gene assigned.
- Ferrichrome minus Fe(III) [cytosol] + H+ [periplasm] => Ferrichrome minus Fe(III) [periplasm] + H+ [cytosol]. Ferrichrome (minus Fe) secretion (to periplasm), no gene assigned.
- Ferrichrome minus Fe(III) [periplasm] + H+ [periplasm] => Ferrichrome minus Fe(III) [extracellular space] + H+ [cytosol]. Ferrichrome (minus Fe) secretion (to extracellular), no gene assigned.
- Iron (Fe3+) + Ferrichrome minus Fe(III) => Ferrichrome in the extracellular space. Ferrichrome Fe(III)-loading reaction (spontaneous), spontaneous (no gene).
- 2 Ferrichrome + Reduced FMN => 2 Fe2+ + 2 Ferrichrome minus Fe(III) + FMN + 2 H+ in the cytosol. Ferrichrome reductase, no gene assigned.
- 2 Ferrichrome + Reduced riboflavin => 2 Fe2+ + 2 Ferrichrome minus Fe(III) + 2 H+ + Riboflavin in the cytosol. Ferrichrome reductase, no gene assigned.
- Enterochelin [periplasm] + H+ [periplasm] => Enterochelin [extracellular space] + H+ [cytosol]. Enterochelin transport (secretion periplasm), encoded by ECD_RS15125.
- Enterochelin + Iron (Fe3+) => Fe-enterobactin in the extracellular space. Enterobactin Fe(III) binding (spontaneous), spontaneous (no gene).
- ATP [cytosol] + Fe-enterobactin [periplasm] + H2O [cytosol] => ADP [cytosol] + Fe-enterobactin [cytosol] + H+ [cytosol] + Phosphate [cytosol]. Fe-enterobactin transport via ABC system (periplasm) (EC 3.6.3.34), encoded by ECD_RS02830 and ECD_RS02810 and ECD_RS02820 and ECD_RS02815.
- Fe-enterobactin + 3 H2O => 3 2,3-dihydroxybenzoylserine + Iron (Fe3+) + 3 H+ in the cytosol. Enterochelin Esterase (Fe containing), encoded by ECD_RS02790.
- FADH2 + 2 Fe-enterobactin => 2 Enterochelin + FAD + 2 Fe2+ + 2 H+ in the cytosol. Fe-enterobactin reduction (Fe(III)-unloading), no gene assigned.
- Enterochelin + 3 H2O => 3 2,3-dihydroxybenzoylserine + 3 H+ in the cytosol. Enterochelin Esterase (EC 3.1.1), encoded by ECD_RS02790.
- 2 Fe-enterobactin + Reduced FMN => 2 Enterochelin + 2 Fe2+ + FMN + 2 H+ in the cytosol. Fe-enterobactin reduction (Fe(III)-unloading), no gene assigned.
- 2 Fe-enterobactin + Reduced riboflavin => 2 Enterochelin + 2 Fe2+ + 2 H+ + Riboflavin in the cytosol. Fe-enterobactin reduction (Fe(III)-unloading), no gene assigned.
- Hydrogen sulfide + 2 O2 => 2 H+ + Sulfate in the cytosol. Hydrogen sulfide oxidation, no gene assigned.
- ATP [cytosol] + H2O [cytosol] + Mercury charged 2 [cytosol] => ADP [cytosol] + H+ [cytosol] + Mercury charged 2 [periplasm] + Phosphate [cytosol]. Mercury (Hg+2) ABC transporter (periplasm), encoded by zntA [ECD_RS17315].
- H+ [periplasm] + Mercury charged 2 [cytosol] => H+ [cytosol] + Mercury charged 2 [periplasm]. Mercury (Hg+2) transport out via proton antiport (periplasm), encoded by ECD_RS19920.
- 2 H+ [cytosol] + Magnesium [periplasm] <=> 2 H+ [periplasm] + Magnesium [cytosol]. Magnesium (Mg+2) transport in/out via proton antiport (periplasm), no gene assigned.
- Nitrous oxide [periplasm] <=> Nitrous oxide [cytosol]. Nitrious oxide transport (diffusion), spontaneous (no gene).
- Nitric oxide [periplasm] <=> Nitric oxide [cytosol]. NO transport (diffusion), spontaneous (no gene).
- Magnesium [periplasm] => Magnesium [cytosol]. Magnesium (+2) transport in via diffusion, encoded by ECD_RS19315.
- ATP [cytosol] + H2O [cytosol] + Magnesium [periplasm] => ADP [cytosol] + H+ [cytosol] + Magnesium [cytosol] + Phosphate [cytosol]. Magnesium (Mg+2) ABC transporter (ubtake, periplasm) (EC 3.6.3.2), encoded by ECD_RS21640.
- Ammonium [periplasm] <=> Ammonium [cytosol]. Ammonia reversible transport (periplasm), encoded by ECD_RS02110 (can also be spontaneous).
- H+ [periplasm] + Sodium [cytosol] => H+ [cytosol] + Sodium [periplasm]. Sodium transport out via proton antiport (cytoplasm to periplasm), encoded by ECD_RS04355 or ECD_RS06370.
- O2 [periplasm] <=> O2 [cytosol]. O2 transport via diffusion (periplasm), spontaneous (no gene).
- ATP [cytosol] + H2O [cytosol] + Molybdate [periplasm] => ADP [cytosol] + H+ [cytosol] + Molybdate [cytosol] + Phosphate [cytosol]. Molybdate transport via ABC system (periplasm) (EC 3.6.3.29), encoded by (Deleted [deleted] and Deleted [deleted] and Deleted [deleted]) or (ECD_RS12070 and ECD_RS12080 and CysW [ECD_02323] and ECD_RS19935) or (ECD_RS12070 and ECD_RS12085 and ECD_RS12080 and CysW [ECD_02323]).
- 3 H+ [periplasm] + 2 Sodium [cytosol] => 3 H+ [cytosol] + 2 Sodium [periplasm]. Sodium proton antiporter (H:NA is 1.5) (periplasm), encoded by ECD_RS06200.
- 2 H+ [periplasm] + Sodium [cytosol] => 2 H+ [cytosol] + Sodium [periplasm]. Sodium proton antiporter (H:NA is 2) (periplasm), encoded by ECD_RS00090.
- H+ [periplasm] + Phosphate [periplasm] <=> H+ [cytosol] + Phosphate [cytosol]. Phosphate reversible transport via symport (periplasm), encoded by ECD_RS14890 or ECD_RS17445.
- ATP [cytosol] + H2O [cytosol] + Phosphate [periplasm] => ADP [cytosol] + H+ [cytosol] + 2 Phosphate [cytosol]. Phosphate transport via ABC system (uptake, periplasm) (EC 3.6.3.27), encoded by ECD_RS18850 and ECD_RS18845 and ECD_RS18855 and ECD_RS18860.
- Sulfur dioxide [periplasm] <=> Sulfur dioxide [cytosol]. SO2 transport via diffusion (periplasm), spontaneous (no gene).
- H+ [periplasm] + Selenite [periplasm] => H+ [cytosol] + Selenite [cytosol]. Selenite transport via proton symport (periplasm), encoded by ECD_RS12070 and ECD_RS12085 and ECD_RS12080 and CysW [ECD_02323].
- 4 Reduced glutathione + 2 H+ + Selenite => Selenodiglutathione + Oxidized glutathione + 3 H2O in the cytosol. Selenate glutathione reductase, no gene assigned.
- Selenodiglutathione + H+ + NADPH => Glutathiolselenolate + Reduced glutathione + NADP+ in the cytosol. Selenate glutathione reductase II, no gene assigned.
- Glutathiolselenolate + NADPH => Reduced glutathione + NADP+ + Selenide in the cytosol. Selenate glutathione reductase III, no gene assigned.
- Arsenate + 2 Reduced glutathione => Arsenite + Oxidized glutathione + H2O in the cytosol. Arsenate reductase (EC 1.20.4.1), encoded by ECD_RS17505 and ECD_RS05660.
- ATP [cytosol] + H2O [cytosol] + Sulfate [periplasm] => ADP [cytosol] + H+ [cytosol] + Phosphate [cytosol] + Sulfate [cytosol]. Sulfate transport via ABC system (periplasm) (EC 3.6.3.25), encoded by (ECD_RS12070 and ECD_RS12085 and ECD_RS12080 and CysW [ECD_02323]) or (Deleted [deleted] and Deleted [deleted] and Deleted [deleted]) or (ECD_RS12070 and ECD_RS12080 and CysW [ECD_02323] and ECD_RS19935).
- ATP [cytosol] + H2O [cytosol] + Thiosulfate [periplasm] => ADP [cytosol] + H+ [cytosol] + Phosphate [cytosol] + Thiosulfate [cytosol]. Thiosulfate transport via ABC system (periplasm) (EC 3.6.3.25), encoded by (ECD_RS12070 and ECD_RS12085 and ECD_RS12080 and CysW [ECD_02323]) or (ECD_RS12070 and ECD_RS12080 and CysW [ECD_02323] and ECD_RS19935).
- H+ [periplasm] + Sulfate [periplasm] => H+ [cytosol] + Sulfate [cytosol]. Sulfate transport in via proton symport (periplasm to cytoplasm), encoded by ECD_RS06305.
- 2 H+ [periplasm] + Selenate [periplasm] => 2 H+ [cytosol] + Selenate [cytosol]. Selenate transport via proton symport (periplasm), encoded by ECD_RS12070 and ECD_RS12085 and ECD_RS12080 and CysW [ECD_02323].
- Menaquinol 8 + Selenate => H2O + Menaquinone 8 + Selenite in the cytosol. Selenate reductase, encoded by ECD_RS08170 and ECD_RS08175 and ECD_RS08180 and ECD_RS08185.
- ATP [cytosol] + Cadmium [cytosol] + H2O [cytosol] => ADP [cytosol] + Cadmium [periplasm] + H+ [cytosol] + Phosphate [cytosol]. Cadmium (Cd+2) ABC transporter (periplasm) (EC 3.6.3.46, 3.6.3.3), encoded by zntA [ECD_RS17315].
- Cadmium [periplasm] => Cadmium [cytosol]. Cadmium (+2) transport in via permease (no H+), encoded by ECD_RS15150.
- Cadmium [cytosol] + H+ [periplasm] => Cadmium [periplasm] + H+ [cytosol]. Cadmium (Cd+2) transport out via proton antiport (periplasm), encoded by ECD_RS19920 or ECD_RS03665.
- Co2+ [cytosol] + H+ [periplasm] => Co2+ [periplasm] + H+ [cytosol]. Cobalt (Co+2) transport out via proton antiport (periplasm), encoded by ECD_RS03665 or ECD_RS19920.
- Co2+ [periplasm] => Co2+ [cytosol]. Cobalt transport in via permease (no H+), encoded by ECD_RS15150 or ECD_RS19315.
- ATP [cytosol] + Co2+ [cytosol] + H2O [cytosol] => ADP [cytosol] + Co2+ [periplasm] + H+ [cytosol] + Phosphate [cytosol]. Cobalt (Co+2) ABC transporter (periplasm), encoded by zntA [ECD_RS17315].
- H+ [periplasm] + Potassium [periplasm] => H+ [cytosol] + Potassium [cytosol]. Potassium transport in via proton symport (periplasm), encoded by (ECD_RS06785 and ECD_RS16395 and ECD_RS19560) or ECD_RS06530 or (ECD_RS06785 and ECD_RS16395 and ECD_RS07155) or trkD [ECD_RS18955].
- H+ [periplasm] + Potassium [cytosol] => H+ [cytosol] + Potassium [periplasm]. Potassium transport out via proton antiport (periplasm), encoded by ECD_RS06370 or ECD_RS04355 or ECD_RS16705 or ECD_RS00265.
- ATP [cytosol] + H2O [cytosol] + Potassium [periplasm] => ADP [cytosol] + H+ [cytosol] + Potassium [cytosol] + Phosphate [cytosol]. Potassium ABC transporter (periplasm) (EC 3.6.3.10, 3.6.3.12), encoded by (ECD_RS03365 and ECD_RS03360 and ECD_RS03355) or (ECD_RS03365 and ECD_RS03360 and ECD_RS03355 and ECD_RS03370).
- Manganese [periplasm] => Manganese [cytosol]. Manganese transport in via permease (no H+), encoded by ECD_RS15150.
- H+ [periplasm] + Manganese [cytosol] => H+ [cytosol] + Manganese [periplasm]. Manganese (Mn+2) transport out via proton antiport (periplasm), encoded by ECD_RS19920 or ECD_RS03665.
- Nickel [periplasm] => Nickel [cytosol]. Nickel (+2) transport in via permease (no H+), encoded by ECD_RS19315.
- H+ [periplasm] + Nickel [cytosol] => H+ [cytosol] + Nickel [periplasm]. Nickle (Ni+2) transport out via proton antiport (periplasm), encoded by ECD_RS19920 or ECD_RS03665.
- ATP [cytosol] + H2O [cytosol] + Nickel [periplasm] => ADP [cytosol] + H+ [cytosol] + Nickel [cytosol] + Phosphate [cytosol]. Nickel transport via ABC system (uptake, periplasm) (EC 3.6.3.24), encoded by (ECD_RS17350 and ECD_RS17355 and ECD_RS17360 and ECD_RS17365 and ECD_RS17370) or ECD_RS21640.
- ATP [cytosol] + H2O [cytosol] + Nickel [cytosol] => ADP [cytosol] + H+ [cytosol] + Nickel [periplasm] + Phosphate [cytosol]. Nickle (Ni+2) ABC transporter (periplasm) (EC 3.6.3.24), encoded by zntA [ECD_RS17315].
- Nitrite [cytosol] + Nitrate [periplasm] => Nitrite [periplasm] + Nitrate [cytosol]. Nitrate transport in via nitrite antiport (periplasm), encoded by ECD_RS06410 or ECD_RS07600.
- H+ [periplasm] + Nitrite [periplasm] <=> H+ [cytosol] + Nitrite [cytosol]. Nitrite transport in via proton symport, reversible (periplasm), encoded by ECD_RS16795 or ECD_RS06410.
- ATP [cytosol] + H2O [cytosol] + Zinc [cytosol] => ADP [cytosol] + H+ [cytosol] + Phosphate [cytosol] + Zinc [periplasm]. Zinc (Zn+2) ABC transporter, efflux (periplasm) (EC 3.6.3.5), encoded by zntA [ECD_RS17315].
- Zinc [periplasm] => Zinc [cytosol]. Zinc transport in via permease (no H+), encoded by ECD_RS15150.
- H+ [periplasm] + Zinc [cytosol] => H+ [cytosol] + Zinc [periplasm]. Zinc (Zn+2) transport out via proton antiport (periplasm), encoded by ECD_RS19920 or ECD_RS03665.
- ATP [cytosol] + H2O [cytosol] + Zinc [periplasm] => ADP [cytosol] + H+ [cytosol] + Phosphate [cytosol] + Zinc [cytosol]. Zinc (Zn+2) transport via ABC system (periplasm) (EC 3.6.3.5), encoded by ECD_RS09620 and ECD_RS09630 and ECD_RS09625.

Genes: ECD_RS02700, ECD_RS02705, ECD_RS02710, ECD_RS02715, zntA, ECD_RS17505, ECD_RS05660, ECD_RS19920, ECD_RS03665, ECD_RS15150, ECD_RS06370, ECD_RS15940, ECD_RS00805, ECD_RS08195, ECD_RS19315, ECD_RS00795, ECD_RS00785, ECD_RS00790, ECD_RS02790, ECD_RS04985, ECD_RS00640, copA, ECD_RS17015, ECD_RS11935, fecB, fecC, fecD, ECD_RS21880, ECD_RS02830, ECD_RS02810, ECD_RS02820, ECD_RS02815, ECD_RS06875, ECD_RS22395, ECD_RS15125, ECD_RS06785, ECD_RS16395, ECD_RS19560, ECD_RS06530, ECD_RS07155, trkD, ECD_RS03365, ECD_RS03360, ECD_RS03355, ECD_RS03370, ECD_RS04355, ECD_RS16705, ECD_RS00265, ECD_RS21640, ECD_RS06410, ECD_RS07600, ECD_RS17350, ECD_RS17355, ECD_RS17360, ECD_RS17365, ECD_RS17370, ECD_RS02110, ECD_RS16795, Deleted, ECD_RS12070, ECD_RS12080, CysW, ECD_RS19935, ECD_RS12085, ECD_RS06200, ECD_RS00090, ECD_RS14890, ECD_RS17445, ECD_RS18850, ECD_RS18845, ECD_RS18855, ECD_RS18860, ECD_RS08170, ECD_RS08175, ECD_RS08180, ECD_RS08185, ECD_RS06305, ECD_RS09620, ECD_RS09630, ECD_RS09625

Subsystem: Inorganic Ion Transport and Metabolism